Curated chemical-gene interactions, Comparative Toxicogenomics Database (part 8 of 16)
Organism: Mus musculus

- NFE2L2 gene mutant form promotes the reaction [[the compound deficiency co-treated with Blood Glucose deficiency] results in increased expression of MYH7 mRNA] (PMID 28373008)
- [the compound deficiency co-treated with Blood Glucose deficiency] results in increased expression of MYH7 mRNA (PMID 28373008)
- [NFE2L2 protein affects the susceptibility to the compound] which affects the expression of MYL3 mRNA (PMID 30529165)
- [NFE2L2 protein affects the susceptibility to the compound] which affects the expression of MYL4 mRNA (PMID 30529165)
- [NFE2L2 protein affects the susceptibility to the compound] which affects the expression of MYL7 mRNA (PMID 30529165)
- 1-(2-(3-(4-methoxyphenyl)propoxy)-4-methoxyphenylethyl)-1H-imidazole inhibits the reaction [the compound deficiency results in increased phosphorylation of MYL9 protein] (PMID 20164382)
- [NFE2L2 protein affects the susceptibility to the compound] which affects the expression of MYLK mRNA (PMID 30529165)
- [NFE2L2 protein affects the susceptibility to the compound] which affects the expression of MYLK3 mRNA (PMID 30529165)
- [sulforaphane affects the susceptibility to the compound] which affects the expression of MYO1D mRNA (PMID 30529165)
- [NFE2L2 protein affects the susceptibility to the compound] which affects the expression of MYO5A mRNA (PMID 30529165)
- [NFE2L2 protein affects the susceptibility to the compound] which affects the expression of MYO6 mRNA (PMID 30529165)
- [NFE2L2 protein affects the susceptibility to the compound] which affects the expression of MYOM2 mRNA (PMID 30529165)
- [NFE2L2 protein affects the susceptibility to the compound] which affects the expression of MYOZ2 mRNA (PMID 30529165)
- [NFE2L2 protein affects the susceptibility to the compound] which affects the expression of MZB1 mRNA (PMID 30529165)
- [sulforaphane affects the susceptibility to the compound] which affects the expression of NAA30 mRNA (PMID 30529165)
- [NFE2L2 protein affects the susceptibility to the compound] which affects the expression of NAA50 mRNA (PMID 30529165)
- [NFE2L2 protein affects the susceptibility to the compound] which affects the expression of NAP1L3 mRNA (PMID 30529165)
- [NFE2L2 protein affects the susceptibility to the compound] which affects the expression of NAT10 mRNA (PMID 30529165)
- NCF1 gene mutant form results in decreased susceptibility to the compound deficiency (PMID 18638544)
- [NFE2L2 protein affects the susceptibility to the compound] which affects the expression of NCKAP5 mRNA (PMID 30529165)
- [NFE2L2 protein affects the susceptibility to the compound] which affects the expression of NCL mRNA (PMID 30529165)
- the compound inhibits the reaction [the compound deficiency results in increased expression of NCOA2 mRNA] (PMID 22629407)
- the compound inhibits the reaction [the compound deficiency results in increased expression of NCOR1 mRNA] (PMID 22629407)
- [NFE2L2 protein affects the susceptibility to the compound] which affects the expression of NCR1 mRNA (PMID 30529165)
- [NFE2L2 protein affects the susceptibility to the compound] which affects the expression of NDC1 mRNA (PMID 30529165)
- [NFE2L2 protein affects the susceptibility to the compound] which affects the expression of NDRG1 mRNA (PMID 30529165)
- [the compound deficiency co-treated with Dactinomycin] results in increased stability of NDRG1 mRNA (PMID 10646848)
- [NFE2L2 protein affects the susceptibility to the compound] which affects the expression of NDRG2 mRNA (PMID 30529165)
- [NFE2L2 protein affects the susceptibility to the compound] which affects the expression of NDST1 mRNA (PMID 30529165)
- [sulforaphane affects the susceptibility to the compound] which affects the expression of NDUFA1 mRNA (PMID 30529165)
- the compound inhibits the reaction [the compound deficiency results in decreased expression of NDUFAB1 mRNA] (PMID 22629407)
- [NFE2L2 protein affects the susceptibility to the compound] which affects the expression of NDUFAF4 mRNA (PMID 30529165)
- NFE2L2 protein affects the reaction [sulforaphane promotes the reaction [the compound results in increased expression of NDUFB8 protein]] (PMID 30529165)
- sulforaphane promotes the reaction [the compound results in increased expression of NDUFB8 protein] (PMID 30529165)
- [NFE2L2 protein affects the susceptibility to the compound] which affects the expression of NEAT1 mRNA (PMID 30529165)
- Melatonin inhibits the reaction [the compound deficiency results in increased expression of NEDD4 protein] (PMID 31325559)
- NEDD4 protein affects the susceptibility to the compound deficiency (PMID 31325559)
- [NEDD4 protein affects the susceptibility to the compound deficiency] which affects the susceptibility to Melatonin (PMID 31325559)
- NEIL1 affects the metabolism of the compound (PMID 21285402)
- [NFE2L2 protein affects the susceptibility to the compound] which affects the expression of NEK6 mRNA (PMID 30529165)
- the compound inhibits the reaction [the compound deficiency results in decreased expression of NELFE mRNA] (PMID 22629407)
- [NFE2L2 protein affects the susceptibility to the compound] which affects the expression of NEO1 mRNA (PMID 30529165)
- NF1 gene mutant form results in increased susceptibility to the compound (PMID 29847659)
- 2-(1,3-benzodioxol-5-yl)-N-(5-methyl-4-(1-(2-methylbenzoyl)-2,3-dihydroindol-5-yl)-1,3-thiazol-2-yl)acetamide affects the reaction [SGMS2 protein affects the reaction [the compound deficiency affects the localization of NFE2L2 protein]] (PMID 33111559)
- 2-(1,3-benzodioxol-5-yl)-N-(5-methyl-4-(1-(2-methylbenzoyl)-2,3-dihydroindol-5-yl)-1,3-thiazol-2-yl)acetamide inhibits the reaction [Isoflurane inhibits the reaction [[Glucose deficiency co-treated with the compound deficiency] results in decreased expression of NFE2L2 mRNA]] (PMID 33508982)
- 2-(1,3-benzodioxol-5-yl)-N-(5-methyl-4-(1-(2-methylbenzoyl)-2,3-dihydroindol-5-yl)-1,3-thiazol-2-yl)acetamide inhibits the reaction [Isoflurane inhibits the reaction [[Glucose deficiency co-treated with the compound deficiency] results in decreased expression of NFE2L2 protein]] (PMID 33508982)
- 2-(1,3-benzodioxol-5-yl)-N-(5-methyl-4-(1-(2-methylbenzoyl)-2,3-dihydroindol-5-yl)-1,3-thiazol-2-yl)acetamide inhibits the reaction [the compound deficiency affects the localization of NFE2L2 protein] (PMID 33111559)
- 2-(1,3-benzodioxol-5-yl)-N-(5-methyl-4-(1-(2-methylbenzoyl)-2,3-dihydroindol-5-yl)-1,3-thiazol-2-yl)acetamide promotes the reaction [[Glucose deficiency co-treated with the compound deficiency] results in decreased expression of NFE2L2 mRNA] (PMID 33508982)
- 2-(1,3-benzodioxol-5-yl)-N-(5-methyl-4-(1-(2-methylbenzoyl)-2,3-dihydroindol-5-yl)-1,3-thiazol-2-yl)acetamide promotes the reaction [[Glucose deficiency co-treated with the compound deficiency] results in decreased expression of NFE2L2 protein] (PMID 33508982)
- [Glucose deficiency co-treated with the compound deficiency] results in decreased expression of NFE2L2 mRNA (PMID 33508982)
- [Glucose deficiency co-treated with the compound deficiency] results in decreased expression of NFE2L2 protein (PMID 33508982)
- Isoflurane inhibits the reaction [2-(1,3-benzodioxol-5-yl)-N-(5-methyl-4-(1-(2-methylbenzoyl)-2,3-dihydroindol-5-yl)-1,3-thiazol-2-yl)acetamide promotes the reaction [[Glucose deficiency co-treated with the compound deficiency] results in decreased expression of NFE2L2 mRNA]] (PMID 33508982)
- Isoflurane inhibits the reaction [2-(1,3-benzodioxol-5-yl)-N-(5-methyl-4-(1-(2-methylbenzoyl)-2,3-dihydroindol-5-yl)-1,3-thiazol-2-yl)acetamide promotes the reaction [[Glucose deficiency co-treated with the compound deficiency] results in decreased expression of NFE2L2 protein]] (PMID 33508982)
- Isoflurane inhibits the reaction [[Glucose deficiency co-treated with the compound deficiency] results in decreased expression of NFE2L2 mRNA] (PMID 33508982)
- Isoflurane inhibits the reaction [[Glucose deficiency co-treated with the compound deficiency] results in decreased expression of NFE2L2 protein] (PMID 33508982)
- NFE2L2 gene mutant form promotes the reaction [[the compound deficiency co-treated with Blood Glucose deficiency] results in increased expression of NPPA mRNA] (PMID 28373008)
- NFE2L2 gene mutant form promotes the reaction [[the compound deficiency co-treated with Blood Glucose deficiency] results in increased expression of NPPB mRNA] (PMID 28373008)
- NFE2L2 gene mutant form results in increased susceptibility to the compound deficiency (PMID 29255069)
- NFE2L2 gene mutant form results in increased susceptibility to [the compound deficiency co-treated with Blood Glucose deficiency] (PMID 28373008)
- NFE2L2 protein affects the reaction [the compound deficiency results in increased expression of SERPINE1 protein] (PMID 30096613)
- NFE2L2 protein affects the reaction [the compound deficiency results in increased expression of VCAM1 protein] (PMID 30096613)
- NFE2L2 protein affects the reaction [the compound inhibits the reaction [sulforaphane results in increased expression of SDHB protein]] (PMID 30529165)
- NFE2L2 protein affects the reaction [the compound results in increased activity of RELA protein] (PMID 30529165)
- NFE2L2 protein affects the reaction [the compound results in increased expression of PLN protein] (PMID 30529165)
- NFE2L2 protein affects the reaction [the compound results in increased expression of VDAC1 protein] (PMID 30529165)
- NFE2L2 protein affects the reaction [PHLPP2 protein affects the reaction [the compound deficiency results in increased expression of NFE2L2 protein]] (PMID 31610156)
- NFE2L2 protein affects the reaction [sulforaphane inhibits the reaction [the compound results in increased activity of RELA protein]] (PMID 30529165)
- NFE2L2 protein affects the reaction [sulforaphane promotes the reaction [the compound results in increased expression of PLN protein]] (PMID 30529165)
- NFE2L2 protein affects the reaction [sulforaphane promotes the reaction [the compound results in increased expression of VDAC1 protein]] (PMID 30529165)
- NFE2L2 protein affects the susceptibility to the compound (PMID 30529165)
- [NFE2L2 protein affects the susceptibility to the compound] which affects the expression of NFE2L2 mRNA (PMID 30529165, 30529165)
- [NFE2L2 protein affects the susceptibility to the compound] which affects the expression of NFIA mRNA (PMID 30529165)
- [NFE2L2 protein affects the susceptibility to the compound] which affects the expression of NFIL3 mRNA (PMID 30529165)
- [NFE2L2 protein affects the susceptibility to the compound] which affects the expression of NFKBIA mRNA (PMID 30529165)
- [NFE2L2 protein affects the susceptibility to the compound] which affects the expression of NFKBIE mRNA (PMID 30529165)
- [NFE2L2 protein affects the susceptibility to the compound] which affects the expression of NFKBIZ mRNA (PMID 30529165)
- [NFE2L2 protein affects the susceptibility to the compound] which affects the expression of NHERF2 mRNA (PMID 30529165)
- [NFE2L2 protein affects the susceptibility to the compound] which affects the expression of NHP2 mRNA (PMID 30529165)
- [NFE2L2 protein affects the susceptibility to the compound] which affects the expression of NIBAN3 mRNA (PMID 30529165)
- [NFE2L2 protein affects the susceptibility to the compound] which affects the expression of NID2 mRNA (PMID 30529165)
- [NFE2L2 protein affects the susceptibility to the compound] which affects the expression of NIP7 mRNA (PMID 30529165)
- [NFE2L2 protein affects the susceptibility to the compound] which affects the expression of NIPA1 mRNA (PMID 30529165)
- [NFE2L2 protein affects the susceptibility to the compound] which affects the expression of NIPAL3 mRNA (PMID 30529165)
- [NFE2L2 protein affects the susceptibility to the compound] which affects the expression of NKAIN4 mRNA (PMID 30529165)
- [NFE2L2 protein affects the susceptibility to the compound] which affects the expression of NKG7 mRNA (PMID 30529165)
- [NFE2L2 protein affects the susceptibility to the compound] which affects the expression of NKRF mRNA (PMID 30529165)
- [NFE2L2 protein affects the susceptibility to the compound] which affects the expression of NLE1 mRNA (PMID 30529165)
- [NFE2L2 protein affects the susceptibility to the compound] which affects the expression of NMD3 mRNA (PMID 30529165)
- [NFE2L2 protein affects the susceptibility to the compound] which affects the expression of NME6 mRNA (PMID 30529165)
- [NFE2L2 protein affects the susceptibility to the compound] which affects the expression of NNAT mRNA (PMID 30529165)
- [NFE2L2 protein affects the susceptibility to the compound] which affects the expression of NOB1 mRNA (PMID 30529165)
- [NFE2L2 protein affects the susceptibility to the compound] which affects the expression of NOC2L mRNA (PMID 30529165)
- [NFE2L2 protein affects the susceptibility to the compound] which affects the expression of NOC3L mRNA (PMID 30529165)
- [NFE2L2 protein affects the susceptibility to the compound] which affects the expression of NOC4L mRNA (PMID 30529165)
- [NFE2L2 protein affects the susceptibility to the compound] which affects the expression of NOL10 mRNA (PMID 30529165)
- [NFE2L2 protein affects the susceptibility to the compound] which affects the expression of NOL11 mRNA (PMID 30529165)
- [NFE2L2 protein affects the susceptibility to the compound] which affects the expression of NOL12 mRNA (PMID 30529165)
- [NFE2L2 protein affects the susceptibility to the compound] which affects the expression of NOLC1 mRNA (PMID 30529165)
- [NFE2L2 protein affects the susceptibility to the compound] which affects the expression of NOP14 mRNA (PMID 30529165)
- [NFE2L2 protein affects the susceptibility to the compound] which affects the expression of NOP16 mRNA (PMID 30529165)
- [NFE2L2 protein affects the susceptibility to the compound] which affects the expression of NOP2 mRNA (PMID 30529165)
- [NFE2L2 protein affects the susceptibility to the compound] which affects the expression of NOP56 mRNA (PMID 30529165)
- [NFE2L2 protein affects the susceptibility to the compound] which affects the expression of NOP58 mRNA (PMID 30529165)
- [NFE2L2 protein affects the susceptibility to the compound] which affects the expression of NOX4 mRNA (PMID 30529165)
- [NFE2L2 protein affects the susceptibility to the compound] which affects the expression of NPL mRNA (PMID 30529165)
- [NFE2L2 protein affects the susceptibility to the compound] which affects the expression of NPNT mRNA (PMID 30529165)
- [NFE2L2 protein affects the susceptibility to the compound] which affects the expression of NPPB mRNA (PMID 30529165)
- [NFE2L2 protein affects the susceptibility to the compound] which affects the expression of NPR2 mRNA (PMID 30529165)
- [NFE2L2 protein affects the susceptibility to the compound] which affects the expression of NR2F1 mRNA (PMID 30529165)
- [NFE2L2 protein affects the susceptibility to the compound] which affects the expression of NR3C2 mRNA (PMID 30529165)
- [NFE2L2 protein affects the susceptibility to the compound] which affects the expression of NRBP2 mRNA (PMID 30529165)
- [NFE2L2 protein affects the susceptibility to the compound] which affects the expression of NREP mRNA (PMID 30529165)
- [NFE2L2 protein affects the susceptibility to the compound] which affects the expression of NRG1 mRNA (PMID 30529165)
- [NFE2L2 protein affects the susceptibility to the compound] which affects the expression of NRIP3 mRNA (PMID 30529165)
- [NFE2L2 protein affects the susceptibility to the compound] which affects the expression of NRN1 mRNA (PMID 30529165)
- [NFE2L2 protein affects the susceptibility to the compound] which affects the expression of NRP1 mRNA (PMID 30529165)
- [NFE2L2 protein affects the susceptibility to the compound] which affects the expression of NSUN2 mRNA (PMID 30529165)
- [NFE2L2 protein affects the susceptibility to the compound] which affects the expression of NTMT1 mRNA (PMID 30529165)
- [NFE2L2 protein affects the susceptibility to the compound] which affects the expression of NTN4 mRNA (PMID 30529165)
- [NFE2L2 protein affects the susceptibility to the compound] which affects the expression of NUAK1 mRNA (PMID 30529165)
- [NFE2L2 protein affects the susceptibility to the compound] which affects the expression of NUBP1 mRNA (PMID 30529165)
- [NFE2L2 protein affects the susceptibility to the compound] which affects the expression of NUDT6 mRNA (PMID 30529165)
- [NFE2L2 protein affects the susceptibility to the compound] which affects the expression of NUDT7 mRNA (PMID 30529165)
- [NFE2L2 protein affects the susceptibility to the compound] which affects the expression of NUFIP1 mRNA (PMID 30529165)
- [NFE2L2 protein affects the susceptibility to the compound] which affects the expression of NUP210 mRNA (PMID 30529165)
- [NFE2L2 protein affects the susceptibility to the compound] which affects the expression of NUP43 mRNA (PMID 30529165)
- [NFE2L2 protein affects the susceptibility to the compound] which affects the expression of NUP62 mRNA (PMID 30529165)
- [NFE2L2 protein affects the susceptibility to the compound] which affects the expression of NUPR1 mRNA (PMID 30529165)
- [NFE2L2 protein affects the susceptibility to the compound] which affects the expression of NUS1 mRNA (PMID 30529165)
- [NFE2L2 protein affects the susceptibility to the compound] which affects the expression of NXPE3 mRNA (PMID 30529165)
- [NFE2L2 protein affects the susceptibility to the compound] which affects the expression of OAZ2 mRNA (PMID 30529165)
- [NFE2L2 protein affects the susceptibility to the compound] which affects the expression of OBSCN mRNA (PMID 30529165)
- [NFE2L2 protein affects the susceptibility to the compound] which affects the expression of OCIAD2 mRNA (PMID 30529165)
- [NFE2L2 protein affects the susceptibility to the compound] which affects the expression of ODC1 mRNA (PMID 30529165)
- [NFE2L2 protein affects the susceptibility to the compound] which affects the expression of OGN mRNA (PMID 30529165)
- [NFE2L2 protein affects the susceptibility to the compound] which affects the expression of OGT mRNA (PMID 30529165)
- [NFE2L2 protein affects the susceptibility to the compound] which affects the expression of OLA1 mRNA (PMID 30529165)
- [NFE2L2 protein affects the susceptibility to the compound] which affects the expression of OLFML1 mRNA (PMID 30529165)
- [NFE2L2 protein affects the susceptibility to the compound] which affects the expression of OMD mRNA (PMID 30529165)
- [NFE2L2 protein affects the susceptibility to the compound] which affects the expression of OPTN mRNA (PMID 30529165)
- [NFE2L2 protein affects the susceptibility to the compound] which affects the expression of ORC2 mRNA (PMID 30529165)
- [NFE2L2 protein affects the susceptibility to the compound] which affects the expression of OSBPL6 mRNA (PMID 30529165)
- [NFE2L2 protein affects the susceptibility to the compound] which affects the expression of OSM mRNA (PMID 30529165)
- [NFE2L2 protein affects the susceptibility to the compound] which affects the expression of OSMR mRNA (PMID 30529165)
- [NFE2L2 protein affects the susceptibility to the compound] which affects the expression of OTUD3 mRNA (PMID 30529165)
- [NFE2L2 protein affects the susceptibility to the compound] which affects the expression of P2RY10 mRNA (PMID 30529165)
- [NFE2L2 protein affects the susceptibility to the compound] which affects the expression of P2RY2 mRNA (PMID 30529165)
- [NFE2L2 protein affects the susceptibility to the compound] which affects the expression of P2RY6 mRNA (PMID 30529165)
- [NFE2L2 protein affects the susceptibility to the compound] which affects the expression of PA2G4 mRNA (PMID 30529165)
- [NFE2L2 protein affects the susceptibility to the compound] which affects the expression of PABPC4 mRNA (PMID 30529165)
- [NFE2L2 protein affects the susceptibility to the compound] which affects the expression of PAIP2 mRNA (PMID 30529165)
- [NFE2L2 protein affects the susceptibility to the compound] which affects the expression of PALMD mRNA (PMID 30529165)
- [NFE2L2 protein affects the susceptibility to the compound] which affects the expression of PALS2 mRNA (PMID 30529165)
- [NFE2L2 protein affects the susceptibility to the compound] which affects the expression of PAM mRNA (PMID 30529165)
- [NFE2L2 protein affects the susceptibility to the compound] which affects the expression of PAMR1 mRNA (PMID 30529165)
- [NFE2L2 protein affects the susceptibility to the compound] which affects the expression of PANK1 mRNA (PMID 30529165)
- [NFE2L2 protein affects the susceptibility to the compound] which affects the expression of PAPPA mRNA (PMID 30529165)
- [NFE2L2 protein affects the susceptibility to the compound] which affects the expression of PARL mRNA (PMID 30529165)
- [NFE2L2 protein affects the susceptibility to the compound] which affects the expression of PARM1 mRNA (PMID 30529165)
- [NFE2L2 protein affects the susceptibility to the compound] which affects the expression of PARP14 mRNA (PMID 30529165)
- [NFE2L2 protein affects the susceptibility to the compound] which affects the expression of PAWR mRNA (PMID 30529165)
- [NFE2L2 protein affects the susceptibility to the compound] which affects the expression of PCDH12 mRNA (PMID 30529165)
- [NFE2L2 protein affects the susceptibility to the compound] which affects the expression of PCDHAC1 mRNA (PMID 30529165)
- [NFE2L2 protein affects the susceptibility to the compound] which affects the expression of PCMTD1 mRNA (PMID 30529165)
- [NFE2L2 protein affects the susceptibility to the compound] which affects the expression of PCMTD2 mRNA (PMID 30529165)
- [NFE2L2 protein affects the susceptibility to the compound] which affects the expression of PCOLCE2 mRNA (PMID 30529165)
- [NFE2L2 protein affects the susceptibility to the compound] which affects the expression of PDE12 mRNA (PMID 30529165)
- [NFE2L2 protein affects the susceptibility to the compound] which affects the expression of PDE4D mRNA (PMID 30529165)
- [NFE2L2 protein affects the susceptibility to the compound] which affects the expression of PDE5A mRNA (PMID 30529165)
- [NFE2L2 protein affects the susceptibility to the compound] which affects the expression of PDE8B mRNA (PMID 30529165)
- [NFE2L2 protein affects the susceptibility to the compound] which affects the expression of PDGFD mRNA (PMID 30529165)
- [NFE2L2 protein affects the susceptibility to the compound] which affects the expression of PDK4 mRNA (PMID 30529165)
- [NFE2L2 protein affects the susceptibility to the compound] which affects the expression of PDLIM7 mRNA (PMID 30529165)
- [NFE2L2 protein affects the susceptibility to the compound] which affects the expression of PDSS1 mRNA (PMID 30529165)
- [NFE2L2 protein affects the susceptibility to the compound] which affects the expression of PDZD2 mRNA (PMID 30529165)
- [NFE2L2 protein affects the susceptibility to the compound] which affects the expression of PDZK1IP1 mRNA (PMID 30529165)
- [NFE2L2 protein affects the susceptibility to the compound] which affects the expression of PER3 mRNA (PMID 30529165)
- [NFE2L2 protein affects the susceptibility to the compound] which affects the expression of PERP mRNA (PMID 30529165)
- [NFE2L2 protein affects the susceptibility to the compound] which affects the expression of PES1 mRNA (PMID 30529165)
- [NFE2L2 protein affects the susceptibility to the compound] which affects the expression of PGAM2 mRNA (PMID 30529165)
- [NFE2L2 protein affects the susceptibility to the compound] which affects the expression of PGF mRNA (PMID 30529165)
- [NFE2L2 protein affects the susceptibility to the compound] which affects the expression of PGM2L1 mRNA (PMID 30529165)
- [NFE2L2 protein affects the susceptibility to the compound] which affects the expression of PGM5 mRNA (PMID 30529165)
- [NFE2L2 protein affects the susceptibility to the compound] which affects the expression of PGR mRNA (PMID 30529165)
- [NFE2L2 protein affects the susceptibility to the compound] which affects the expression of PGS1 mRNA (PMID 30529165)
- [NFE2L2 protein affects the susceptibility to the compound] which affects the expression of PHACTR2 mRNA (PMID 30529165)
- [NFE2L2 protein affects the susceptibility to the compound] which affects the expression of PHEX mRNA (PMID 30529165)
- [NFE2L2 protein affects the susceptibility to the compound] which affects the expression of PHKB mRNA (PMID 30529165)
- [NFE2L2 protein affects the susceptibility to the compound] which affects the expression of PHLDA1 mRNA (PMID 30529165)
- [NFE2L2 protein affects the susceptibility to the compound] which affects the expression of PHLDA3 mRNA (PMID 30529165)
- [NFE2L2 protein affects the susceptibility to the compound] which affects the expression of PHLPP1 mRNA (PMID 30529165)
- [NFE2L2 protein affects the susceptibility to the compound] which affects the expression of PHXR4 mRNA (PMID 30529165)
- [NFE2L2 protein affects the susceptibility to the compound] which affects the expression of PI15 mRNA (PMID 30529165)
- [NFE2L2 protein affects the susceptibility to the compound] which affects the expression of PI4K2B mRNA (PMID 30529165)
- [NFE2L2 protein affects the susceptibility to the compound] which affects the expression of PIM1 mRNA (PMID 30529165)
- [NFE2L2 protein affects the susceptibility to the compound] which affects the expression of PINX1 mRNA (PMID 30529165)
- [NFE2L2 protein affects the susceptibility to the compound] which affects the expression of PIRA1 mRNA (PMID 30529165)
- [NFE2L2 protein affects the susceptibility to the compound] which affects the expression of PKD1 mRNA (PMID 30529165)
- [NFE2L2 protein affects the susceptibility to the compound] which affects the expression of PKM mRNA (PMID 30529165)
- [NFE2L2 protein affects the susceptibility to the compound] which affects the expression of PKP3 mRNA (PMID 30529165)
- [NFE2L2 protein affects the susceptibility to the compound] which affects the expression of PLA1A mRNA (PMID 30529165)
- [NFE2L2 protein affects the susceptibility to the compound] which affects the expression of PLA2G12A mRNA (PMID 30529165)
- [NFE2L2 protein affects the susceptibility to the compound] which affects the expression of PLA2G7 mRNA (PMID 30529165)
- [NFE2L2 protein affects the susceptibility to the compound] which affects the expression of PLAAT3 mRNA (PMID 30529165)
- [NFE2L2 protein affects the susceptibility to the compound] which affects the expression of PLAT mRNA (PMID 30529165)
- [NFE2L2 protein affects the susceptibility to the compound] which affects the expression of PLAU mRNA (PMID 30529165)
- [NFE2L2 protein affects the susceptibility to the compound] which affects the expression of PLAUR mRNA (PMID 30529165)
- [NFE2L2 protein affects the susceptibility to the compound] which affects the expression of PLCB1 mRNA (PMID 30529165)
- [NFE2L2 protein affects the susceptibility to the compound] which affects the expression of PLCE1 mRNA (PMID 30529165)
- [NFE2L2 protein affects the susceptibility to the compound] which affects the expression of PLCXD3 mRNA (PMID 30529165)
- [NFE2L2 protein affects the susceptibility to the compound] which affects the expression of PLEKHD1 mRNA (PMID 30529165)
- [NFE2L2 protein affects the susceptibility to the compound] which affects the expression of PLIN2 mRNA (PMID 30529165)
- [NFE2L2 protein affects the susceptibility to the compound] which affects the expression of PLK2 mRNA (PMID 30529165)
- [NFE2L2 protein affects the susceptibility to the compound] which affects the expression of PLK3 mRNA (PMID 30529165)
- [NFE2L2 protein affects the susceptibility to the compound] which affects the expression of PLLP mRNA (PMID 30529165)
- [NFE2L2 protein affects the susceptibility to the compound] which affects the expression of PLN mRNA (PMID 30529165)
- [NFE2L2 protein affects the susceptibility to the compound] which affects the expression of PLPP2 mRNA (PMID 30529165)
- [NFE2L2 protein affects the susceptibility to the compound] which affects the expression of PLSCR2 mRNA (PMID 30529165)
- [NFE2L2 protein affects the susceptibility to the compound] which affects the expression of PLSCR4 mRNA (PMID 30529165)
- [NFE2L2 protein affects the susceptibility to the compound] which affects the expression of PLTP mRNA (PMID 30529165)
- [NFE2L2 protein affects the susceptibility to the compound] which affects the expression of PLXDC1 mRNA (PMID 30529165)
- [NFE2L2 protein affects the susceptibility to the compound] which affects the expression of PLXDC2 mRNA (PMID 30529165)
- [NFE2L2 protein affects the susceptibility to the compound] which affects the expression of PMM1 mRNA (PMID 30529165)
- [NFE2L2 protein affects the susceptibility to the compound] which affects the expression of PNKD mRNA (PMID 30529165)
- [NFE2L2 protein affects the susceptibility to the compound] which affects the expression of PNLIPRP1 mRNA (PMID 30529165)
- [NFE2L2 protein affects the susceptibility to the compound] which affects the expression of PNO1 mRNA (PMID 30529165)
- [NFE2L2 protein affects the susceptibility to the compound] which affects the expression of POGLUT3 mRNA (PMID 30529165)
- [NFE2L2 protein affects the susceptibility to the compound] which affects the expression of POLE2 mRNA (PMID 30529165)
- [NFE2L2 protein affects the susceptibility to the compound] which affects the expression of POLK mRNA (PMID 30529165)
- [NFE2L2 protein affects the susceptibility to the compound] which affects the expression of POLR1B mRNA (PMID 30529165)
- [NFE2L2 protein affects the susceptibility to the compound] which affects the expression of POLR1E mRNA (PMID 30529165)
- [NFE2L2 protein affects the susceptibility to the compound] which affects the expression of POLR1G mRNA (PMID 30529165)
- [NFE2L2 protein affects the susceptibility to the compound] which affects the expression of POLR2H mRNA (PMID 30529165)

Compound: Oxygen (MeSH D010100)
